TGFB signaling pathway
Molecular detection of exosomal miRNAs of blood serum for prognosis of colorectal cancer. Tahani Bakhsh, et al. Sci Rep. 2024;14(NA). PMC11024162, F9

TGFβ signaling pathway. TGFβRI, and TGFβRII are phosphorylate SMAD2 and SMAD3 after binding to TGFβ ligands. Activated SMAD2 and SMAD3 subsequently form a complex with SMAD4. SMAD complex is a nucleoprotein that controls cell proliferation, apoptosis, metastasis, and angiogenesis, as well as modulating target gene expression and tumor formation. MiRNAs target TGFβ, TGFβRI, TGFβRII, SMAD2/3 and SMAD4 leading to disrupt inhibition of growth in TGFβ signaling pathway. Overexpressed miRNAs (red color) and downexpressed miRNAs (blue color). Direct regulation is indicated by red dashed arrows and lines

Candidate Homo sapiens genes, from OCR of the figure and alias matching: SMAD2, SMAD3, SMAD4
